Cysteine and methionine metabolism in Lactococcus cremoris subsp. cremoris NZ9000
Subsystem of Koduru2022 - Lactococcus lactis subsp. cremoris NZ9000 (BioModels MODEL2210190009), a genome-scale metabolic model of Lactococcus cremoris subsp. cremoris NZ9000. It holds 28 reactions and 15 genes.

1. formylmethionine deformylase (FMETDF), EC 3.5.1.31
   N Formyl L methionine + H2O -> Formate + L_Methionine  (cytoplasm)
   Genes: COBRAProtein224 [LLNZ_RS02800]

2. methionine adenosyltransferase (METAT), EC 2.5.1.6
   ATP + H2O + L_Methionine -> S Adenosyl L methionine + Phosphate + Diphosphate  (cytoplasm)
   Genes: COBRAProtein365 [LLNZ_RS10780]

3. homocysteine S methyltransferase (HCYSMT), EC 2.1.1.10
   S Adenosyl L methionine + L_Homocysteine -> S Adenosyl L homocysteine + H + L_Methionine  (cytoplasm)
   Genes: COBRAProtein309 [LLNZ_RS08445]

4. adenosylhomocysteine nucleosidase (AHCYSNS), EC 3.2.2.9
   S Adenosyl L homocysteine + H2O -> Adenine + S Ribosyl L homocysteine  (cytoplasm)
   Genes: COBRAProtein56 [LLNZ_RS10325]

5. S-(5-deoxy-D-ribos-5-yl)-L-homocysteine homocysteine-lyase [(4S)-4,5-dihydroxypentan-2,3-dione-forming] (DRHCHCL), EC 4.4.1.21
   S Ribosyl L homocysteine -> 4,5-dihydroxy-2,3-pentanedione + L_Homocysteine  (cytoplasm)
   Genes: COBRAProtein589 [LLNZ_RS01425]

6. O Acetyl L homoserine acetate lyase adding methanethiol (METACH), EC 4.2.99.10
   O Acetyl L homoserine + Hydrogen_sulfide <-> Acetate + H + L_Homocysteine  (cytoplasm)
   Genes: COBRAProtein364 [LLNZ_RS00495]

7. O3-acetyl-L-serine:thiosulfate 2-amino-2-carboxyethyltransferase (reducing, L-cysteine-forming) O3-acetyl-L-serine acetate-lyase (thiosulfate-reducing, L-cysteine-forming) (OASTSCET), EC 2.5.1.49
   O Acetyl L serine + H + Reduced_thioredoxin + Thiosulfate <-> Acetate + L_Cysteine + Sulfite + Oxidized_thioredoxin  (cytoplasm)
   Genes: COBRAProtein364 [LLNZ_RS00495]

8. O-acetylhomoserine/O-acetylserine sulfhydrylase (AHSERL), EC 4.2.99.10
   O Acetyl L homoserine + Methanethiol <-> Acetate + H + L_Methionine  (cytoplasm)
   Genes: COBRAProtein364 [LLNZ_RS00495]

9. methionine g lyase (METGL), EC 4.4.1.11
   H2O + L_Methionine -> 2_Oxobutanoate + Methanethiol + Ammonium  (cytoplasm)
   Genes: COBRAProtein152 [LLNZ_RS08895]

10. 5 methyltetrahydropteroyltriglutamate homocysteine S methyltransferase (MTHPTGHMr), EC 2.1.1.14
   5mthglu3 + L_Homocysteine <-> L_Methionine + thglu3  (cytoplasm)
   Genes: COBRAProtein373 [LLNZ_RS06195]

11. peptide-methionine (S)-S-oxide reductase (METSOXR2), EC 1.8.4.11
   L-Methionine Sulfoxide + Reduced_thioredoxin <-> H2O + L_Methionine + Oxidized_thioredoxin  (cytoplasm)
   Genes: COBRAProtein648 [LLNZ_RS11435]

12. aspartate transaminase (CYSTA), EC 2.6.1.3
   2_Oxoglutarate + L_Cysteine + H <-> L_Glutamate + Mercaptopyruvate  (cytoplasm)
   Genes: COBRAProtein64 [LLNZ_RS10085]

13. O succinylhomoserine lyase L cysteine (SHSL1), EC 4.2.99.9
   L_Cysteine + O Succinyl L homoserine -> L_Cystathionine + H + Succinate  (cytoplasm)
   Genes: COBRAProtein521 [LLNZ_RS10940]

14. cystathionine g lyase (CYSTGL), EC 4.4.1.1
   L_Cystathionine + H2O -> 2_Oxobutanoate + L_Cysteine + Ammonium  (cytoplasm)
   Genes: COBRAProtein152 [LLNZ_RS08895]

15. O acetylhomoserine lysase L cysteine (SHSL5), EC 4.2.99.9
   O Acetyl L homoserine + L_Cysteine -> Acetate + L_Cystathionine + H  (cytoplasm)
   Genes: COBRAProtein521 [LLNZ_RS10940]

16. cystathionine b lyase (CYSTL), EC 4.4.1.8
   L_Cystathionine + H2O -> L_Homocysteine + Ammonium + Pyruvate  (cytoplasm)
   Genes: COBRAProtein152 [LLNZ_RS08895]

17. methionine synthase (METS), EC 2.1.1.13
   5_Methyltetrahydrofolate + L_Homocysteine -> H + L_Methionine + 5 6 7 8 Tetrahydrofolate  (cytoplasm)
   Genes: COBRAProtein373 [LLNZ_RS06195]

18. cystathionine beta-synthase (CYSTS), EC 4.2.1.22
   L_Homocysteine + L_Serine <-> L-Cystathionine + H2O  (cytoplasm)
   Genes: COBRAProtein151 [LLNZ_RS08890]

19. Tryptophanase L cysteine (TRPAS1), EC 4.4.1.1
   L_Cysteine + H2O -> Hydrogen_sulfide + Ammonium + Pyruvate  (cytoplasm)
   Genes: COBRAProtein152 [LLNZ_RS08895]

20. cysteine synthase (CYSS), EC 2.5.1.47
   O Acetyl L serine + Hydrogen_sulfide -> Acetate + L_Cysteine + H  (cytoplasm)
   Genes: COBRAProtein150 [LLNZ_RS02595] or COBRAProtein151 [LLNZ_RS08890]

21. L serine hydro lyase adding hydrogen sulfide L cysteine forming (SHL), EC 4.2.1.22
   L_Cysteine + H2O -> Hydrogen_sulfide + L_Serine  (cytoplasm)
   Genes: COBRAProtein151 [LLNZ_RS08890]

22. O4-succinyl-L-homoserine:hydrogen sulfide S-(3-amino-3-carboxypropyl)transferase O-succinyl-L-homoserine succinate-lyase (adding hydrogen sulfide) (SHSL2), EC 2.5.1.48
   Hydrogen_sulfide + O Succinyl L homoserine -> H + L_Homocysteine + Succinate  (cytoplasm)
   Genes: COBRAProtein521 [LLNZ_RS10940]

23. serine O acetyltransferase (SERAT), EC 2.3.1.30
   Acetyl_CoA + L_Serine <-> O Acetyl L serine + Coenzyme_A  (cytoplasm)
   Genes: COBRAProtein515 [LLNZ_RS10185]

24. Acetyl CoAL homoserine O acetyltransferase (HSST1), EC 2.3.1.31
   Acetyl_CoA + L_Homoserine <-> O Acetyl L homoserine + Coenzyme_A  (cytoplasm)
   Genes: COBRAProtein322 [LLNZ_RS10945]

25. O-acetyl-L-homoserine acetate-lyase (L-homocysteine forming) (METB2), EC 2.5.1.48
   O Acetyl L homoserine + H + Reduced_thioredoxin + Thiosulfate -> Acetate + L_Homocysteine + Sulfite + Oxidized_thioredoxin  (cytoplasm)
   Genes: COBRAProtein521 [LLNZ_RS10940]

26. homoserine O succinyltransferase (HSST), EC 2.3.1.46
   L_Homoserine + Succinyl_CoA -> Coenzyme_A + O Succinyl L homoserine  (cytoplasm)
   Genes: COBRAProtein322 [LLNZ_RS10945]

27. O-Succinyl-L-homoserine succinate-lyase (deaminating 2-oxobutanoate-forming) (SHSL4), EC 2.5.1.48
   H2O + O Succinyl L homoserine -> 2_Oxobutanoate + H + Ammonium + Succinate  (cytoplasm)
   Genes: COBRAProtein521 [LLNZ_RS10940]

28. methylthioadenosine nucleosidase (MTAN), EC 3.2.2.16
   5_Methylthioadenosine + H2O -> 5 Methylthio D ribose + Adenine  (cytoplasm)
   Genes: COBRAProtein56 [LLNZ_RS10325]